Organism: Homo sapiens

Regulation collected from pathway and interaction resources:
1. RIPK3 (Receptor-interacting serine/threonine-protein kinase 3) acts on [this gene product] [PhosphoPoint, SPIKE; PMID 14743216, 17145710]
2. MYLK (Myosin light chain kinase, smooth muscle) activates [this gene product] [SIGNOR; PMID 10092231]
3. Signalling regulators without a cited paper, each activates [this gene product]: CDC42BPA, PPP1R12A, ROCK1, ROCK2 [Wang]
4. Binding partners, no direction known: IQGAP1 [BioGRID, HINT; PMID 21428964, 26496610, 35271311]; SPA17 [HINT, HuRI, IntAct; PMID 33961781, 25416956, 32296183]

Intercellular roles and location: ecm, intracellular

Target: MYL6B
Identifier: P14649
Protein name: Myosin light chain 6B